EC 3.1.3.27: phosphatidylglycerophosphatase

Reaction catalysed:
- a 1,2-diacyl-sn-glycero-3-phospho-(1'-sn-glycero-3'-phosphate) + H2O = a 1,2-diacyl-sn-glycero-3-phospho-(1'-sn-glycerol) + phosphate
Class: Hydrolases (EC 3.-.-.-) > Acting on ester bonds (EC 3.1.-.-) > Phosphoric monoester hydrolases (EC 3.1.3.-)
Rhea reactions: a 1,2-diacyl-sn-glycero-3-phospho-(1'-sn-glycero-3'-phosphate) + H2O = a 1,2-diacyl-sn-glycero-3-phospho-(1'-sn-glycerol) + phosphate (RHEA:33751)
Cofactors recorded on its proteins: Mg(2+) (5)
Pathways recorded on its proteins:
- Phospholipid metabolism; phosphatidylglycerol biosynthesis; phosphatidylglycerol from CDP-diacylglycerol (21)

Swiss-Prot proteins (21 in 14 organisms):
- Arabidopsis thaliana (Mouse-ear cress): PGPP1 (Q9LXR9), PTPMT1 (Q9ZQP1), PTPMT2 (Q6NKR2)
- Bacillus subtilis (strain 168): pgpB (O34349), pgpP (P54452)
- Chlamydomonas reinhardtii (Chlamydomonas smithii): PGPP1 (A0A2K3DU55)
- Danio rerio (Zebrafish) (Brachydanio rerio): ptpmt1 (A1L293)
- Drosophila melanogaster (Fruit fly): PTPMT1 (Q86BN8)
- Escherichia coli (strain K12): pgpA (P18200), pgpB (P0A924), pgpC (P0AD42)
- Escherichia coli O157:H7: pgpB (P0A925)
- Haemophilus influenzae (strain ATCC 51907 / DSM 11121 / KW20 / Rd): pgpA (P44157), pgpB (P44570)
- Homo sapiens (Human): PTPMT1 (Q8WUK0)
- Mus musculus (Mouse): Ptpmt1 (Q66GT5)
- Rattus norvegicus (Rat): Ptpmt1 (P0C089)
- Saccharomyces cerevisiae (strain ATCC 204508 / S288c) (Baker's yeast): GEP4 (P38812)
- Schizosaccharomyces pombe (strain 972 / ATCC 24843) (Fission yeast): gep4 (Q9Y7U3)
- Shigella flexneri: pgpB (P0A926), pgpC (P0AD43)
